anthrax lethal toxin endopeptidase
KEGG ortholog K08645
Symbol: lef
EC: 3.4.24.83

## Pathways
* NOD-like receptor signaling pathway (map04621)

## Modules
* Bacillus anthracis pathogenicity signature, anthrax toxin (M00859)

## Functional classification
* KEGG Orthology (KO) > Brite Hierarchies > Protein families: metabolism > Peptidases and inhibitors
* KEGG Orthology (KO) > Brite Hierarchies > Protein families: signaling and cellular processes > Bacterial toxins
* Enzymes > 3. Hydrolases > 3.4  Acting on peptide bonds (peptidases) > 3.4.24  Metalloendopeptidases > 3.4.24.83  anthrax lethal factor endopeptidase
* Peptidases and inhibitors > Metallo peptidases > Family M34: anthrax lethal factor family
* Bacterial toxins > Type III toxins: Intracellular toxins > Metalloprotease > Anthrax lethal toxin

## References
* Bragg TS and Robertson DL. Nucleotide sequence and analysis of the lethal factor gene (lef) from Bacillus anthracis. Gene 81:45-54 (1989) PMID:2509294
